A drug

Properties:
  Formula: C16H14O3. C6H14N2O2
  Exact mass: 400.1998
  Mol weight: 400.47

Efficacy:
  Analgesic, Anti-inflammatory, Antipyretic, COX inhibitor

Targets:
  PTGS1 (COX1)
  PTGS2 (COX2)

Pathways of the targets:
  Arachidonic acid metabolism (hsa00590)

Interactions:
  Transporter inhibition: SLC22A7

Class:
  Anti-inflammatory
  DG01504  Nonsteroidal anti-inflammatory drug (NSAID)
  DG01908  Anti-inflammatory drug, propionic acid derivative
  Transporter inhibitor
  DG02883  SLC22A7 inhibitor

The drug described above: Ketoprofen lysine
KEGG drug D08102
Also called: Artrosilene (TN)

Classification:
  Anatomical Therapeutic Chemical (ATC) classification > M MUSCULO-SKELETAL SYSTEM > M01 ANTIINFLAMMATORY AND ANTIRHEUMATIC PRODUCTS > M01A ANTIINFLAMMATORY AND ANTIRHEUMATIC PRODUCTS, NON-STEROIDS > M01AE Propionic acid derivatives > M01AE03 Ketoprofen
  Anatomical Therapeutic Chemical (ATC) classification > M MUSCULO-SKELETAL SYSTEM > M02 TOPICAL PRODUCTS FOR JOINT AND MUSCULAR PAIN > M02A TOPICAL PRODUCTS FOR JOINT AND MUSCULAR PAIN > M02AA Antiinflammatory preparations, non-steroids for topical use > M02AA10 Ketoprofen
  Drug groups > Anti-inflammatory > DG01504  Nonsteroidal anti-inflammatory drug (NSAID) > DG01908  Anti-inflammatory drug, propionic acid derivative > DG00753  Ketoprofen
  Drug groups > Transporter inhibitor > DG02883  SLC22A7 inhibitor > DG00753  Ketoprofen
  Target-based classification of drugs > Enzymes > Oxidoreductases (EC1) > Prostaglandin synthase > PTGS1 (COX1)
  Target-based classification of drugs > Enzymes > Oxidoreductases (EC1) > Prostaglandin synthase > PTGS2 (COX2)
  Drug metabolizing enzymes and transporters [br08309.html] > Drug transporters

Comment:
  Propionic acid derivative
  ATC code: M01AE03 M02AA10
  Chemical structure group: DG00753
  Product (DG00753): D00132<JP/US>

Cross-references:
  CAS: 57469-78-0
  PubChem: 96024792
  LigandBox: D08102
